AMP biosynthesis via de novo pathway in Geotalea uraniireducens (strain Rf4) (Geobacter uraniireducens)

Class: Purine metabolism

Sub-pathway: AMP from IMP
Step 1 of 2: Adenylosuccinate synthetase, gene purA (Gura_0662), UniProt A5GC19, EC 6.3.4.4
  IMP + L-aspartate + GTP = N(6)-(1,2-dicarboxyethyl)-AMP + GDP + phosphate + 2 H(+) [RHEA:15753]
  Cofactors: Mg(2+)
  Location: Cytoplasm
  Function: Plays an important role in the de novo pathway of purine nucleotide biosynthesis. Catalyzes the first committed step in the biosynthesis of AMP from IMP.
  Evidence for the pathway: by sequence model
